ModelSEED biochemistry: compounds

aminomalonyl-[ClbK polyketide synthase] (cpd48592): formula C17H29N4O11PR2S, charge 0; SMILES *[NH2+][C@@H](COP(=O)([O-])OCC(C)(C)[C@@H](O)C(=O)NCCC(=O)NCCSC(=O)[C@@H]([NH3+])C(=O)[O-])C(*)=O; MetaCyc Aminomalonyl-ClbK-PKS; reaction: NADP + aminomalonyl-[ClbK polyketide synthase] + myristoyl-D-asparaginyl-butan-2-aminyl-malonyl-1-aminocyclopropane-1-carboxyl-acetyl-aminomethyl-4,5-dihydro-1,3-thiazole-4-carboxyl-[ClbJ non-ribosomal peptide synthase] <=> NADPH + CO2 + H+ + myristoyl-D-asparaginyl-butan-2-aminyl-malonyl-1-aminocyclopropane-1-carboxyl-acetyl-aminomethyl-1,3-thiazole-4-carboxy-glycyl-[ClbK polyketide synthase] + a holo [ClbJ non-ribosomal peptide synthase] (rxn57641)
aminomalonyl-[ClbO polyketide synthase] (cpd48593): formula C17H29N4O11PR2S, charge 0; SMILES *[NH2+][C@@H](COP(=O)([O-])OCC(C)(C)[C@@H](O)C(=O)NCCC(=O)NCCSC(=O)[C@@H]([NH3+])C(=O)[O-])C(*)=O; MetaCyc Aminomalonyl-ClbO-PKS; reaction: aminomalonyl-[ClbO polyketide synthase] + myristoyl-D-asparaginyl-butan-2-aminyl-malonyl-1-aminocyclopropane-1-carboxyl-acetyl-aminomethyl-1,3-thiazole-4-carboxy-2-(aminomethyl)-1,3-thiazole-4-carboxyl-[ClbK polyketide synthase] <=> CO2 + myristoyl-D-asparaginyl-butan-2-aminyl-malonyl-1-aminocyclopropane-1-carboxyl-acetyl-aminomethyl-1,3-thiazole-4-carboxy-2-(aminomethyl)-1,3-thiazole-4-carboxyl-glycyl-[ClbO polyketide synthase] + a holo [ClbK polyketide synthase] (rxn57864)
an ansamycin polyketide synthase (cpd48594): formula C14H26N3O8PR2S, charge 0; SMILES *[NH2+][C@@H](COP(=O)([O-])OCC(C)(C)[C@@H](O)C(=O)NCCC(=O)NCCS)C(*)=O; synonyms ansamycin polyketide synthase; MetaCyc Ansamycin-PKS-ACP-Domain; reaction: ATP + AHBA + an ansamycin polyketide synthase <=> PPi + AMP + Amino-Hydroxybenzoyl-Acps (rxn57892)
an arsenite-[ArsD arsenite metallochaperone] complex (cpd48619): formula C9H12AsN3O6R6S3, charge 0; SMILES *N[C@@H](CS[As](SC[C@H](N*)C(=O)O*)SC[C@H](N*)C(=O)O*)C(=O)O*; MetaCyc Arsenite-ArsD; reaction: 4 H2O [inside] + ATP [inside] + H+ [inside] + an arsenite-[ArsD arsenite metallochaperone] complex [inside] <=> ADP [inside] + Phosphate [inside] + Arsenite [outside] + an [ArsD arsenite metallochaperone] [inside] (rxn58466)
L-asparaginyl-[ClbN polyketide synthase] (cpd48622): formula C18H33N5O10PR2S, charge 1; SMILES *[NH2+][C@@H](COP(=O)([O-])OCC(C)(C)[C@@H](O)C(=O)NCCC(=O)NCCSC(=O)[C@@H]([NH3+])CC(N)=O)C(*)=O; MetaCyc Asn-ClbN-PKS; reaction: Myristoyl-CoA + L-asparaginyl-[ClbN polyketide synthase] <=> CoA + H+ (rxn58203)
a (3R)-3-hydroxynonanoyl-[acp] (cpd48626): formula C20H37N2O9PRS, charge -2; SMILES *[NH2+][C@@H](COP(=O)([O-])OCC(C)(C)[C@@H](O)C(=O)NCCC(=O)NCCSC(=O)C[C@H](O)CCCCCC)C(*)=O; synonyms a beta-hydroxynonanoyl-[acp]; an (R)-3-hydroxynonanoyl-[acyl-carrier protein]; MetaCyc Beta-hydroxynonanoyl-ACPs; reaction: CoA + H+ + a (3R)-3-hydroxynonanoyl-[acp] <=> ACP + (3R)-hydroxy-nonanoyl-CoA (rxn57869)
myristoyl-D-asparaginyl-L-alanyl-[ClbB polyketide synthase] (cpd48635): formula C35H63N6O12PR2S, charge 0; SMILES *[NH2+][C@@H](COP(=O)([O-])OCC(C)(C)[C@@H](O)C(=O)NCCC(=O)NCCSC(=O)[C@H](C)NC(=O)[C@@H](CC(N)=O)NC(=O)CCCCCCCCCCCCC)C(*)=O; MetaCyc C14-Asn-Ala-ClbB-PKS; reaction: 2 NADPH + 3 H+ + Malonyl-CoA + myristoyl-D-asparaginyl-L-alanyl-[ClbB polyketide synthase] <=> H2O + 2 NADP + CoA + CO2 + myristoyl-D-asparaginyl-butan-2-aminyl-acetyl-[ClbB polyketide synthase] (rxn57927)
myristoyl-D-asparaginyl-butan-2-aminyl-malonyl-[ClbC polyketide synthase] (cpd48637): formula C39H69N6O13PR2S, charge 0; SMILES *[NH2+][C@@H](COP(=O)([O-])OCC(C)(C)[C@@H](O)C(=O)NCCC(=O)NCCSC(=O)CC(=O)CC[C@H](C)NC(=O)[C@@H](CC(N)=O)NC(=O)CCCCCCCCCCCCC)C(*)=O; MetaCyc C14-Asn-Butan-2-aminyl-Malonyl-ClbC-PKS; reaction: myristoyl-D-asparaginyl-butan-2-aminyl-malonyl-[ClbC polyketide synthase] + S-adenosyl-L-methionyl-[ClbH non-ribosomal peptide synthase] <=> H+ + myristoyl-D-asparaginyl-butan-2-aminyl-malonyl-SAM-[ClbH non-ribosomal peptide synthase] + a holo [ClbB polyketide synthase] (rxn57866)
myristoyl-D-asparaginyl-[ClbN polyketide synthase] (cpd48639): formula C32H58N5O11PR2S, charge 0; SMILES *[NH2+][C@@H](COP(=O)([O-])OCC(C)(C)[C@@H](O)C(=O)NCCC(=O)NCCSC(=O)[C@@H](CC(N)=O)NC(=O)CCCCCCCCCCCCC)C(*)=O; MetaCyc C14-Asn-ClbN-PKS; reaction: an L-alanyl-[ClbB polyketide synthase] + myristoyl-D-asparaginyl-[ClbN polyketide synthase] <=> H+ + a holo [ClbN polyketide synthase] (rxn57644)
myristoyl-D-asparaginyl-butan-2-aminyl-malonyl-1-aminocyclopropane-1-carboxyl-acetyl-[ClbI polyketide synthase] (cpd48641): formula C45H76N7O15PR2S, charge 0; SMILES *[NH2+][C@@H](COP(=O)([O-])OCC(C)(C)[C@@H](O)C(=O)NCCC(=O)NCCSC(=O)CC(=O)C1(NC(=O)CC(=O)CC[C@H](C)NC(=O)[C@@H](CC(N)=O)NC(=O)CCCCCCCCCCCCC)CC1)C(*)=O; MetaCyc C14-N-but-mal-Cyclo-Ac-ClbI-PKS; reaction: myristoyl-D-asparaginyl-butan-2-aminyl-malonyl-1-aminocyclopropane-1-carboxyl-acetyl-[ClbI polyketide synthase] + glycyl-[ClbJ non-ribosomal peptide synthase] <=> H+ + myristoyl-D-asparaginyl-butan-2-aminyl-malonyl-1-aminocyclopropane-1-carboxyl-acetyl-glycyl-[ClbJ non-ribosomal peptide synthase] + a holo [ClbI polyketide synthase] (rxn57758)
a protein that ends with a CaaL sequence (cpd48646): formula C15H23N5O6R4S, charge 0; SMILES *[NH2+][C@@H](*)C(=O)N[C@@H](CS)C(=O)N[C@@H](*)C(=O)N[C@@H](*)C(=O)N[C@@H](CC(C)C)C(=O)[O-]; MetaCyc CAAL-proteins; reaction: Geranylgeranyl diphosphate + a protein that ends with a CaaL sequence <=> PPi (rxn58026)
a protein that ends with an CCXX sequence (cpd48647): formula C12H17N5O6R4S2, charge 0; SMILES *[NH2+][C@@H](*)C(=O)N[C@@H](CS)C(=O)N[C@@H](CS)C(=O)N[C@@H](*)C(=O)N[C@@H](*)C(=O)[O-]; MetaCyc CCXX-proteins; reaction: 2 Geranylgeranyl diphosphate + a protein that ends with an CCXX sequence <=> 2 PPi (rxn57050)
a CcmAB complex (cpd48649): MetaCyc CcmAB-Complex; reaction: ATP + a CcmAB complex + a heme(III)-bound CcmCDE complex <=> ADP + Phosphate + a CcmABCD complex + a heme(III)-bound CcmE protein (rxn58031)
a CcmABCD complex (cpd48650): MetaCyc CcmABCD-Complex; reaction: ATP + a CcmAB complex + a heme(III)-bound CcmCDE complex <=> ADP + Phosphate + a CcmABCD complex + a heme(III)-bound CcmE protein (rxn58031)
a CcmCDE complex (cpd48651): formula C6H9N3OR2, charge 2; SMILES *[NH2+][C@@H](Cc1c[nH]c[nH+]1)C(*)=O; MetaCyc CcmCDE-Complex; reaction: Heme [inside] + H+ [inside] + Acceptor [outside] + a CcmCDE complex [outside] <=> RH [outside] + a heme(III)-bound CcmCDE complex [outside] (rxn59275)
a c-type cytochrome biogenesis protein CcmE (cpd48654): formula C6H9N3OR2, charge 2; SMILES *[NH2+][C@@H](Cc1c[nH]c[nH+]1)C(*)=O; MetaCyc CcmE-Proteins; reaction: ETR-Quinols + a CcmE-[c-type cytochrome--CcmH disulfide] complex + a CcmG protein with reduced cysteine residues <=> Cytochromes-c + Semiquinones + a c-type cytochrome biogenesis protein CcmE + a CcmH-CcmG disulfide (rxn58258)
a holo [ClbC polyketide synthase] (cpd48663): formula C14H26N3O8PR2S, charge 0; SMILES *[NH2+][C@@H](COP(=O)([O-])OCC(C)(C)[C@@H](O)C(=O)NCCC(=O)NCCS)C(*)=O; MetaCyc ClbC-PKS; reaction: H+ + Malonyl-CoA + myristoyl-D-asparaginyl-butan-2-aminyl-acetyl-[ClbB polyketide synthase] + a holo [ClbC polyketide synthase] <=> CoA + CO2 + a holo [ClbB polyketide synthase] (rxn58145)
a [Co(II) methanol-specific corrinoid protein] (cpd48674): formula C54H80CoN14O9R2, charge 2; SMILES *[NH2+][C@@H](Cc1c[nH]c[n+]1[Co-3]123[N]4C5=C(C)C6=[N+]1C(=CC1=[N+]2C(=C(C)C2=[N+]3[C@@](C)([C@H]4[C@H](CC(N)=O)[C@@]5(C)CCC(=O)NC[C@@H](C)O)[C@@](C)(CC(N)=O)[C@@H]2CCC(N)=O)[C@@](C)(CC(N)=O)[C@@H]1CCC(N)=O)C(C)(C)[C@@H]6CCC(N)=O)C(*)=O; synonyms a [Co(II) MtaC corrinoid protein]; MetaCyc Co2-MtaC-Proteins; reaction: H2O + ATP + RH + a [Co(II) methanol-specific corrinoid protein] <=> ADP + Phosphate + 2 H+ + Acceptor + MTAC (rxn57443)
a [Co(II) methanethiol-specific corrinoid protein] (cpd48675): formula C54H80CoN14O9R2, charge 2; SMILES *[NH2+][C@@H](Cc1c[nH]c[n+]1[Co-3]123[N]4C5=C(C)C6=[N+]1C(=CC1=[N+]2C(=C(C)C2=[N+]3[C@@](C)([C@H]4[C@H](CC(N)=O)[C@@]5(C)CCC(=O)NC[C@@H](C)O)[C@@](C)(CC(N)=O)[C@@H]2CCC(N)=O)[C@@](C)(CC(N)=O)[C@@H]1CCC(N)=O)C(C)(C)[C@@H]6CCC(N)=O)C(*)=O; MetaCyc Co2-MtsB-Proteins; reaction: H2O + ATP + RH + a [Co(II) methanethiol-specific corrinoid protein] <=> ADP + Phosphate + 2 H+ + Acceptor + MtsB-Proteins (rxn59242)
a [Co(II) quaternary-amine-specific corrinoid protein] (cpd48678): formula C54H80CoN14O9R2, charge 2; SMILES *[NH2+][C@@H](Cc1c[nH]c[n+]1[Co-3]123[N]4C5=C(C)C6=[N+]1C(=CC1=[N+]2C(=C(C)C2=[N+]3[C@@](C)([C@H]4[C@H](CC(N)=O)[C@@]5(C)CCC(=O)NC[C@@H](C)O)[C@@](C)(CC(N)=O)[C@@H]2CCC(N)=O)[C@@](C)(CC(N)=O)[C@@H]1CCC(N)=O)C(C)(C)[C@@H]6CCC(N)=O)C(*)=O; MetaCyc CoII-MtpC-Proteins; reaction: H2O + ATP + RH + a [Co(II) quaternary-amine-specific corrinoid protein] <=> ADP + Phosphate + 2 H+ + Acceptor + a [Co(I) quaternary-amine-specific corrinoid protein] (rxn60160)
L-cysteinyl-[ClbJ non-ribosomal peptide synthase] (cpd48699): formula C17H32N4O9PR2S2, charge 1; SMILES *[NH2+][C@@H](COP(=O)([O-])OCC(C)(C)[C@@H](O)C(=O)NCCC(=O)NCCSC(=O)[C@@H]([NH3+])CS)C(*)=O; MetaCyc Cys-ClbJ-NRPS; reaction: myristoyl-D-asparaginyl-butan-2-aminyl-malonyl-1-aminocyclopropane-1-carboxyl-acetyl-glycyl-[ClbJ non-ribosomal peptide synthase] + L-cysteinyl-[ClbJ non-ribosomal peptide synthase] <=> H2O + H+ + myristoyl-D-asparaginyl-butan-2-aminyl-malonyl-1-aminocyclopropane-1-carboxyl-acetyl-aminomethyl-4,5-dihydro-1,3-thiazole-4-carboxyl-[ClbJ non-ribosomal peptide synthase] + a holo [ClbJ non-ribosomal peptide synthase] (rxn58036)
L-cysteinyl-[ClbK polyketide synthase] (cpd48700): formula C17H32N4O9PR2S2, charge 1; SMILES *[NH2+][C@@H](COP(=O)([O-])OCC(C)(C)[C@@H](O)C(=O)NCCC(=O)NCCSC(=O)[C@@H]([NH3+])CS)C(*)=O; MetaCyc Cys-ClbK-PKS; reaction: NADP + myristoyl-D-asparaginyl-butan-2-aminyl-malonyl-1-aminocyclopropane-1-carboxyl-acetyl-aminomethyl-1,3-thiazole-4-carboxy-glycyl-[ClbK polyketide synthase] + L-cysteinyl-[ClbK polyketide synthase] <=> H2O + NADPH + 2 H+ + myristoyl-D-asparaginyl-butan-2-aminyl-malonyl-1-aminocyclopropane-1-carboxyl-acetyl-aminomethyl-1,3-thiazole-4-carboxy-2-(aminomethyl)-1,3-thiazole-4-carboxyl-[ClbK polyketide synthase] + a holo [ClbK polyketide synthase] (rxn58200)
an L-cysteinyl-[tRNAPro] (cpd48703): formula C31H40N12O22P3RS, charge -2; SMILES *OP(=O)([O-])OC[C@H]1O[C@@H](n2ccc(N)nc2=O)[C@H](O)[C@@H]1OP(=O)([O-])OC[C@H]1O[C@@H](n2ccc(N)nc2=O)[C@H](O)[C@@H]1OP(=O)([O-])OC[C@H]1O[C@@H](n2cnc3c(N)ncnc32)[C@H](O)[C@@H]1OC(=O)[C@@H]([NH3+])CS; MetaCyc Cys-tRNA-Pro; reaction: H2O + an L-cysteinyl-[tRNAPro] <=> L-Cysteine + PRO-tRNAs (rxn57935)
a D-lactyl-[BryA polyketide synthase] (cpd48715): formula C17H30N3O10PR2S, charge 0; SMILES *[NH2+][C@@H](COP(=O)([O-])OCC(C)(C)[C@@H](O)C(=O)NCCC(=O)NCCSC(=O)[C@@H](C)O)C(*)=O; MetaCyc D-lactyl-BryA-PKS; reaction: 2 NADPH + 5 H+ + a D-lactyl-[BryA polyketide synthase] + 3 a malonyl-[BryP acyl-carrier protein] <=> 2 NADP + 3 CO2 + 3 a holo [BryP acyl-carrier protein] + a (5R,7R,8R)-5,7,8-trihydroxy-3-oxononanoyl-[BryA polyketide synthase] (rxn57375)
a delta3-tubulin (cpd48717): formula C2H3NO2R2, charge 0; SMILES *[NH2+][C@@H](*)C(=O)[O-]; MetaCyc DELTA3-tubulin; reaction: H2O + a delta2-tubulin <=> L-Glutamate + a delta3-tubulin (rxn57933)
a DNA:RNA duplex (cpd48718): MetaCyc DNA-RNA-duplexes; reaction: H2O + ATP + a DNA:RNA duplex <=> ADP + Phosphate + RNA-Holder + Single-Stranded-DNAs (rxn57286)
a Der GTPase (cpd48721): MetaCyc Der-GTPase; reaction: an inactive Der GTPase <=> a Der GTPase (rxn57553)
a dodecanoyl-[RedQ acyl-carrier protein] (cpd48729): formula C26H48N3O9PR2S, charge 0; SMILES *[NH2+][C@@H](COP(=O)([O-])OCC(C)(C)[C@@H](O)C(=O)NCCC(=O)NCCSC(=O)CCCCCCCCCCC)C(*)=O; MetaCyc Dodecanoyl-RedQ; reaction: Malonyl-acyl-carrierprotein- + a dodecanoyl-[RedQ acyl-carrier protein] <=> CO2 + 3-oxotetradecanoyl-acp + a holo-[RedQ acyl-carrier protein] (rxn58105)